gramine biosynthesis (MetaCyc pathway; reactions matched in BKMS-react)

- 3-aminomethylindole N-methyltransferase (EC 2.1.1.340); no enzyme assigned: S-adenosyl-L-methionine + 3-(aminomethyl)indole = S-adenosyl-L-homocysteine + (1H-indol-3-yl)-N-methylmethanamine
   note: natural substrates
   ids: MetaCyc RXN-8686; BRENDA BR52051
- no enzyme assigned; 3-aminomethylindole N-methyltransferase (EC 2.1.1.340): S-adenosyl-L-methionine + (1H-indol-3-yl)-N-methylmethanamine = S-adenosyl-L-homocysteine + gramine
   note: natural substrates
   ids: MetaCyc RXN-8687; BRENDA BR52052
- no enzyme assigned: L-Tryptophan <=> 3-(Aminomethyl)indole
   note: This is a hypothetical reaction. The steps from tryptophan to 3-aminomethylindole is not clear |CITS: [16664431]|.; natural substrates
   ids: MetaCyc RXN-8685
Gene names in square brackets are Swiss-Prot proteins with that EC number.